CNQX
KEGG compound C13668
Also called: 6-Cyano-7-nitroquinoxaline-2,3-dione

[Properties]
* Formula: C9H4N4O4
* Exact mass: 232.0233
* Mol weight: 232.15

[Cross-references]
* CAS: 115066-14-3
* PubChem: 586261
* ChEBI: 34468
* PDB-CCD: DQC[PDBj]
* J-GLOBAL: J126.315C
